# compound 28 [PMID: 30624936]
Type: synthetic organic

Targets:
- Pim-1 proto-oncogene, serine/threonine kinase [PIM1] (inhibitor, inhibition; pIC50 7.3; human; PMID 30624936)
- Pim-2 proto-oncogene, serine/threonine kinase [PIM2] (inhibitor, inhibition; pIC50 7.3; human; PMID 30624936)